SynGO synapse annotation of Cntn6
Organism: Mus musculus
Type: Gene Ontology causal activity model
Rationale: Analyzing parallel fiber inputs to Purkinje cells, Fig.3A shows that most vGLUT1 puncta overlapped with the punctate contactin-6 staining. Dense contactin-6 puncta were apposed to dendritic mGluR1a of Purkinje cells. These data support a presynaptic localization of contactin-6. 21/6/2017 Pim - The rationale is: (1) protein expressed in axons (parallel fibers). (2) colocalization with pre- and postsynaptic marker proteins. (3) localization in synaptosomal preparations. - Although superresolution data is not presented, based on cell type expression and colocalization data the authors conclude: "Col-lectively, these results indicate that NB-3 is localized presynaptically at glutamatergic synapses.". Experimental description: "Mice were anesthetized with pentobarbital and transcardially perfused"

Annotated activities:
1. activity of Cntn6 [cell fractionation, confocal microscopy, immunodetection assay, qualitative western immunoblotting: PMID 19672956]
   occurs in: presynaptic membrane (part of parallel fiber to Purkinje cell synapse) [PMID 19672956]

Gene products: Cntn6